Organism: Homo sapiens

Ligands in cell-cell communication lists:
1. IL1RN (Interleukin-1 receptor antagonist protein): listed by OmniPath ligrecextra; inhibition

Receptor: IL1A
Protein name: Interleukin-1 alpha